Class I-like SAM-binding methyltransferase superfamily, NNMT/PNMT/TEMT
Organism: Homo sapiens
Source: UniProt family, family

Members (3):
INMT, NNMT, PNMT